# Microtubule_polimerization
Type: phenotype
Organism: Homo sapiens
Identifier: SIGNOR-PH106

Curated causal relations that act on it:
1. CLIP2 (CAP-Gly domain-containing linker protein 2) up-regulates Microtubule_polimerization (phenotype) (indirect).
  Evidence (PMID 15631994; Homo sapiens, HeLa cell): CLIP-associating protein (CLASP) 1 and CLASP2 are mammalian microtubule (MT) plus-end binding proteins, which associate with CLIP-170 and CLIP-115. We demonstrate that the middle part of CLASPs binds directly to EB1 and to MTs.   Both EB1- and cortex-binding domains of CLASP are required to promote MT stability.
2. DPYSL2 (Dihydropyrimidinase-related protein 2) up-regulates Microtubule_polimerization (phenotype) (indirect).
  Evidence (PMID 25040932; Homo sapiens, neuron): In the non-phosphorylated state, CRMP2 binding to tubulin induces the promotion of tubulin polymerisation leading to dendrite outgrowth while
3. HAUS6 (HAUS augmin-like complex subunit 6) up-regulates Microtubule_polimerization (phenotype) (indirect).
  Evidence (PMID 19029337; Homo sapiens, HeLa cell): FAM29A interacts with the NEDD1-gamma-tubulin complex and recruits this complex to the spindle, which, in turn, promotes MT polymerization.
4. KANSL1 (KAT8 regulatory NSL complex subunit 1) up-regulates Microtubule_polimerization (phenotype) (indirect).
  Evidence (PMID 26243146; Homo sapiens, HeLa cell): Here we uncover a novel function of the NSL complex members in mitosis. As the cell enters mitosis, KANSL1 and KANSL3 undergo a marked relocalisation from the chromatin to the mitotic spindle. By stabilizing microtubule minus ends in a RanGTP-dependent manner, they are essential for spindle assembly and chromosome segregation.
5. KANSL3 (KAT8 regulatory NSL complex subunit 3) up-regulates Microtubule_polimerization (phenotype) (indirect).
  Evidence (PMID 26243146; Homo sapiens): Here we uncover a novel function of the NSL complex members in mitosis. As the cell enters mitosis, KANSL1 and KANSL3 undergo a marked relocalisation from the chromatin to the mitotic spindle. By stabilizing microtubule minus ends in a RanGTP-dependent manner, they are essential for spindle assembly and chromosome segregation.
6. MAP4 (Microtubule-associated protein 4) up-regulates Microtubule_polimerization (phenotype) (indirect).
  Evidence (PMID 10791892; Homo sapiens): We have shown that MAP4 is phosphorylated in vivo in mitotic HeLa cells at eight sites. Five of these were phosphorylated by p34cdc2 kinase. Two of the five p34cdc2 kinase phosphorylation sites were shown to be Ser696 and Ser787 in the proline-rich region. Mutation of Ser787 to Glu strikingly reduced the MAP4's MT-polymerization activity, while Glu-mutation at Ser696 did not. These results suggest that Ser787 could be the critical phosphorylation site causing MTs to be dynamic at mitosis.
7. TUBD1 (Tubulin delta chain) up-regulates Microtubule_polimerization (phenotype) (indirect).
  Evidence (PMID 28347630; Homo sapiens): Microtubules are essential for the generation, migration and differentiation of neurons. Within dendrites microtubules have also been implicated in the formation and plasticity of spines. For instance, the treatment of hippocampal neurons with low doses of the microtubule destabilizing drug Nocodazole impairs BDNF induced dendritic spine formation
8. TUBE1 (Tubulin epsilon chain) up-regulates Microtubule_polimerization (phenotype) (indirect).
  Evidence (PMID 28347630; Homo sapiens): Microtubules are essential for the generation, migration and differentiation of neurons. Within dendrites microtubules have also been implicated in the formation and plasticity of spines. For instance, the treatment of hippocampal neurons with low doses of the microtubule destabilizing drug Nocodazole impairs BDNF induced dendritic spine formation
9. TUBG1 (Tubulin gamma-1 chain) up-regulates Microtubule_polimerization (phenotype) (indirect).
  Evidence (PMID 19029337; Homo sapiens, HeLa cell): It has been reported that NEDD1 directly interacts with and recruits the γ-tubulin ring complex to centrosomes and to spindle MTs to promote MT nucleation and spindle assembly
10. Tubulin (protein family: TUBB4A, TUBB, TUBA3C, TUBA3D, TUBG1, TUBA1B, TUBA4A, TUBB4B, TUBB3, TUBB8, TUBA3E, TUBA1A, TUBA1C, TUBB6, TUBB2B, TUBB1, TUBA8) up-regulates Microtubule_polimerization (phenotype) (indirect).
  Evidence (PMID 28347630; Homo sapiens): Microtubules are essential for the generation, migration and differentiation of neurons. Within dendrites microtubules have also been implicated in the formation and plasticity of spines. For instance, the treatment of hippocampal neurons with low doses of the microtubule destabilizing drug Nocodazole impairs BDNF induced dendritic spine formation
11. Tubulin polyglutamylase complex (complex: TPGS2, TTLL1, TPGS1, LRRC49, NICN1) up-regulates Microtubule_polimerization (phenotype) (indirect).
  Evidence (PMID 34782749; Homo sapiens): Tubulin polyglutamylation levels are maintained by the tubulin glutamylase family of tubulin tyrosine ligase-like (TTLL) proteins and the cytosolic carboxypeptidases (CCPs), a family of tubulin deglutamylases. Tubulin polyglutamylase complex (TPGC) was the first protein complex identified with tubulin polyglutamylase activity.
12. CLIP1 (CAP-Gly domain-containing linker protein 1) up-regulates Microtubule_polimerization (phenotype) by binding.
  Evidence (PMID 17889670): Microtubule plus end binding proteins (+TIPs) localize to the dynamic plus ends of microtubules, where they stimulate microtubule growth and recruit signaling molecules. Three main +TIP classes have been identified (XMAP215, EB1, and CLIP-170)
13. MAP1B (Microtubule-associated protein 1B) stabilizes Microtubule_polimerization (phenotype) by binding.
  Evidence (PMID 10649507; Homo sapiens, neuron): MAP1B is a microtubule-associated phosphoprotein that is particularly highly expressed in developing neurons.
14. MAP2 (Microtubule-associated protein 2) stabilizes Microtubule_polimerization (phenotype) by binding.
  Evidence (PMID 10704996; Homo sapiens, neuron): MAP2 interacts with MTs through its tubulin-binding domain which mainly associates with the acidic region of the C-terminal region of tubulin no neurite growth is observed when MAP2 expression is suppressed in neuronal cell cultures after treatment with specific antisense oligonucleotides
15. MAPRE1 (Microtubule-associated protein RP/EB family member 1) up-regulates Microtubule_polimerization (phenotype) by binding.
  Evidence (PMID 17889670): Microtubule plus end binding proteins (+TIPs) localize to the dynamic plus ends of microtubules, where they stimulate microtubule growth and recruit signaling molecules. Three main +TIP classes have been identified (XMAP215, EB1, and CLIP-170)
16. SPAST (Spastin) up-regulates Microtubule_polimerization (phenotype) by cleavage (indirect).
  Evidence (PMID 15716377; in vitro): Using real-time imaging, we show that Spastin severs microtubules when added to permeabilized, cytosol-depleted cells stably expressing GFP-tubulin.
17. GNAI1 (Guanine nucleotide-binding protein G(i) subunit alpha-1) down-regulates Microtubule_polimerization (phenotype) (indirect).
  Evidence (PMID 10224115; in vitro): G protein alpha subunits Gi1alpha, Gsalpha, and Goalpha are shown to activate the GTPase activity of tubulin, inhibit microtubule assembly, and accelerate microtubule dynamics.
18. GNAO1 (Guanine nucleotide-binding protein G(o) subunit alpha) down-regulates Microtubule_polimerization (phenotype) (indirect).
  Evidence (PMID 10224115; in vitro): G protein alpha subunits Gi1alpha, Gsalpha, and Goalpha are shown to activate the GTPase activity of tubulin, inhibit microtubule assembly, and accelerate microtubule dynamics.
19. GNAS (Guanine nucleotide-binding protein G(s) subunit alpha isoforms short) down-regulates Microtubule_polimerization (phenotype) (indirect).
  Evidence (PMID 10224115; in vitro): G protein alpha subunits Gi1alpha, Gsalpha, and Goalpha are shown to activate the GTPase activity of tubulin, inhibit microtubule assembly, and accelerate microtubule dynamics.
20. KATNA1 (Katanin p60 ATPase-containing subunit A1) down-regulates Microtubule_polimerization (phenotype) (indirect).
  Evidence (PMID 19287380; Homo sapiens): Katanin, one of the best-characterized microtubule (MT) severing proteins, is composed of two subunits: catalytic p60-katanin, and regulatory p80-katanin. p60-katanin triggers MT reorganization by severing them. MT reorganization is essential for both mitotic cells and post-mitotic neurons in numerous vital processes such as intracellular transport, mitosis, cellular differentiation and apoptosis.
21. KATNB1 (Katanin p80 WD40 repeat-containing subunit B1) down-regulates Microtubule_polimerization (phenotype) (indirect).
  Evidence (PMID 10751153; Homo sapiens, HeLa cell): Katanin, a heterodimeric microtubule-severing ATPase, is found localized at mitotic spindle poles. In this paper we demonstrate that human p60 katanin and the C-terminal domain of human p80 katanin both bind microtubules in vitro. Association of these two proteins results in an increased microtubule affinity and increased microtubule-severing activity in vitro. Association of these subunits in transfected HeLa cells increases microtubule disassembly activity and targeting to spindle poles.
22. Katanin complex, KATNAL1-KATNBL1 variant (complex: KATNAL1, KATNBL1) down-regulates Microtubule_polimerization (phenotype) (indirect).
  Evidence (PMID 29752405; Homo sapiens): The reorganization of microtubules in mitosis, meiosis, and development requires the microtubule-severing activity of katanin. Katanin is a heterodimer composed of an ATPase associated with diverse cellular activities (AAA) subunit and a regulatory subunit. Microtubule severing requires ATP hydrolysis by katanin's conserved AAA ATPase domains.
23. STMN3 (Stathmin-3) destabilizes Microtubule_polimerization (phenotype) by binding.
  Evidence (PMID 22577147): Stathmins can thus sequester free tubulin that may result in inhibiting microtubule growth and/or promoting microtubule collapse